SERP2 (stress-associated endoplasmic reticulum protein family member 2)
Signalling relations curated in SPIKE. Organism: Homo sapiens.

Interacts with: CKB (Y2H) [PMID 16189514, 17145710]; EWSR1 (Y2H) [PMID 16189514, 17145710]